RHOQ: pathway-derived functional interactions
Reactome functional interaction network. Organism: Homo sapiens.

- RHOQ acts on [activation, same reaction] CALM3.
- RHOQ acts on [activation, shared input] EXOC1, EXOC2, EXOC3, EXOC4, EXOC5, EXOC6, EXOC7.
- RHOQ acts on [activation] EXOC8, F2RL2, LNPEP, MYO1C, PARD6A, PRKCI, PRKCZ, RALA, SLC2A4.
- RHOQ acts on [catalysis] ACTA1, ACTA2, ACTB, ACTBL2, ACTC1, ACTG1, ACTG2, ACTR2.
- RHOQ is acted on by [activation] CBL, CRK, RAPGEF1, SH2B2, SORBS1.
- RHOQ is acted on by [catalysis] ARHGAP1, ARHGAP26, DLC1, GRIK1, GRIK2, GRIK3, GRIK4, GRIK5, GRIN1, GRIN2A, GRIN2B, GRIN2C, GRIN2D, GRIN3A, HAP1, HTT, ITSN1, OBSCN, PREX1.
- RHOQ is functionally linked, without direction, to [same complex, shared input] ARHGAP33, CDC42EP3, CDC42EP4, CFTR, GOPC, IQGAP1, PAK1, TRIP10.
- RHOQ is functionally linked, without direction, to [same reaction] C2CD5, MYH9, MYO5A, RAB10, RAB11A, RAB13, RAB14, RAB8A, RAC1, STX4, STXBP4, VAMP2.